EC 3.4.21.B30: UmuD protein (BRENDA) (part 1 of 2)
Reaction: involved in UV protection and mutation. Essential for induced (or SOS) mutagenesis. May modify the DNA replication machinery to allow bypass synthesis across a damaged template
Class: Hydrolases > Acting on peptide bonds (peptidases) > Serine endopeptidases
Synonyms: DNA damage response protein, error-prone polymerase accessory, ImpA, MucA, RulA, S24.003, SamA, UmuD, UmuD', UmuD2, UmuDAb, UmuDC, UmuD’2

Gonzalez, M.; Rasulova, F.; Maurizi, M.R.; Woodgate, R. Subunit-specific degradation of the UmuD/D' heterodimer by the ClpXP protease: the role of trans recognition in UmuD' stability (2000), EMBO J., 19, 5251-5258.
Organisms: Escherichia coli
Post-translational modification: proteolytic modification (inactive UmuD is posttranslationally activated by a RecA-mediated cleavage that yields UmuD')
Variants: F26A/P27A/S28A/P29A (can form heterodimers and is recognized by ClpXP protease); L9A/R10A/E11A/I12A (heterodimer with UmuD' displays a significant increase in stability)
Subunits: dimer (although UmuD and UmuD' form homodimers, they preferentially form heterodimers, SDS-PAGE)
Stability: highly purified UmuD/D' heterodimer is degraded in the presence of ATP, ClpP and ClpX, no degradation occurs when ClpX is omitted

Gonzalez, M.; Frank, E.G.; Levine, A.S.; Woodgate, R. Lon-mediated proteolysis of the Escherichia coli UmuD mutagenesis protein: in vitro degradation and identification of residues required for proteolysis (1998), Genes Dev., 12, 3889-3899.
Organisms: Escherichia coli
Natural substrates and products: role in SOS mutagenesis
Post-translational modification: proteolytic modification (UmuD is posttranslationally activated by cleavage yielding UmuD')
Variants: K97A (mutant is able to undergo intermolecular cleavage, but not intramolecular self-cleavage)
Stability: highly purified UmuD is specifically degraded in vitro by Lon protease in an ATP-dependent manner, UmuD' is insensitive to proteolysis by Lon

Thomas, S.M.; Crowne, H.M.; Pidsley, S.C.; Sedgwick, S.G. Structural characterization of the Salmonella typhimurium LT2 umu operon (1990), J. Bacteriol., 172, 4979-4987.
Organisms: Salmonella enterica subsp. enterica serovar Typhimurium
Protein: umuD (P22493) (LT2)
Molecular weight: 15300 Da (calculated from amino acid sequence)

Lee, M.H.; Ohta, T.; Walker, G.C. A monocysteine approach for probing the structure and interactions of the UmuD protein (1994), J. Bacteriol., 176, 4825-4837.
Organisms: Escherichia coli
Natural substrates and products: role in UV mutagenesis
Variants: A89C (reduced ability to for a heterodimer with UmuD'); C24A (ability to participate in UV mutagenesis and RecA-mediated cleavage are similar to that of the wild-type enzyme); D126C (reduced ability to form a homodimer and a heterodimer with UmuD'); L44C (reduced ability to form a homodimer); S57C (reduced activity in UV mutagenesis); S60C (similar in iodoacetate reactivity but cross-links less efficiently by I2 oxidation than the wild-type enzyme, reduced activity in UV mutagenesis); S67C (only 9% as active as the wild-type enzyme in UV mutagenesis); V34C (reduced activity in UV mutagenesis)
Subunits: dimer (enzyme can form homodimers, crosslinking experiments, SDS-PAGE)
Stability: UmuD/UmuD' heterodimer is more stable than each of the homodimers
Purification: homogeneity, wild-type and mutants

Lee, M.H.; Walker, G.C. Interactions of Escherichia coli UmuD with activated RecA analyzed by cross-linking UmuD monocysteine derivatives (1996), J. Bacteriol., 178, 7285-7294.
Organisms: Escherichia coli
Natural substrates and products: interacts with RecA protein
Post-translational modification: proteolytic modification (inactive form UmuD is cleaved into active form UmuD')
Variants: L44C (4-azidoiodoacetanilide-modified mutant, almost no cross-linking with RecA); S112C (4-azidoiodoacetanilide-modified mutant, cross-links moderately efficiently with RecA); S19C (4-azidoiodoacetanilide-modified mutant, almost no cross-linking with RecA); S57C (4-azidoiodoacetanilide-modified mutant, cross-links moderately efficiently with RecA); S60C (4-azidoiodoacetanilide-modified mutant, no cross-linking with RecA); S67C (4-azidoiodoacetanilide-modified mutant, cross-links moderately efficiently with RecA); S81C (4-azidoiodoacetanilide-modified mutant, cross-links most efficiently with RecA); V34C (4-azidoiodoacetanilide-modified mutant, cross-links most efficiently with RecA)
Subunits: dimer (UmuD can form homodimers, crosslinking experiments, SDS-PAGE); tetramer (two dimers form a tetramer, wild-type and V34C mutant, SDS-PAGE)
Molecular weight: 30000 Da (dimer, calculated from nucleic acid sequence); 40000 Da (dimer, SDS-PAGE); 72000 Da (cross-linked tetramers, SDS-PAGE)

Guzzo, A.; Lee, M.H.; Oda, K.; Walker, G.C. Analysis of the region between amino acids 30 and 42 of intact UmuD by a monocysteine approach (1996), J. Bacteriol., 178, 7295-7303.
Organisms: Escherichia coli
Natural substrates and products: enzyme interacts with RecA
Variants: A31C (partial reduction in UV mutability); D32C (deficiencies in RecA-mediated cleavage as well as in UV mutagenesis, less than 30% of the wild-type activity); E35C (deficiencies in RecA-mediated cleavage as well as in UV mutagenesis, less than 30% of the wild-type activity); I38C (poor reaction with iodoacetate); L40C (less than 30% of the wild-type activity, although defective in UV mutagenesis and in vitro RecA-mediated cleavage, mutant is able to be cleaved efficiently by RecA in vivo); R37C (poor reaction with iodoacetate); Y33C (less than 30% of the wild-type activity, although defective in UV mutagenesis and in vitro RecA-mediated cleavage, mutant is able to be cleaved efficiently by RecA in vivo)

Mustard, J.A.; Little, J.W. Analysis of Escherichia coli RecA interactions with LexA, lambda CI, and UmuD by site-directed mutagenesis of recA (2000), J. Bacteriol., 182, 1659-1670.
Organisms: Escherichia coli
Natural substrates and products: binds to a cleft located between two RecA monomers in the crystal structure
Post-translational modification: proteolytic modification (RecA-mediated posttranslational processing of UmuD to the shorter, but mutagenically active UmuD', K232A/E235A mutant of RecA cleaves UmuD more efficiently than wild-type RecA, T242A/R234A mutant of RecA is defective for cleavage of UmuD)

Sutton, M.D.; Kim, M.; Walker, G.C. Genetic and biochemical characterization of a novel umuD mutation: insights into a mechanism for UmuD self-cleavage (2001), J. Bacteriol., 183, 347-357.
Organisms: Escherichia coli
Natural substrates and products: UmuD' protein is a component of DNA polymerase V, role in translesion DNA synthesis
Post-translational modification: proteolytic modification (UmuD protein is activated by a RecA-single-stranded DNA-facilitated self-cleavage event that serves to remove its amino-terminal 24 residues to yield UmuD')
Variants: L101G/R102G (mutant enzyme is defective in RecA-ssDNA-facilitated self-cleavage in vivo, can undergo RecA-ssDNA-facilitated cleavage in vitro, can interact directly with the RecA-ssDNA nucleoprotein filament in vitro, and is active in SOS mutagenesis in vivo)

Konola, J.T.; Guzzo, A.; Gow, J.B.; Walker, G.C.; Knight, K.L. Differential cleavage of LexA and UmuD mediated by recA Pro67 mutants: implications for common LexA and UmuD binding sites on RecA (1998), J. Mol. Biol., 276, 405-415.
Organisms: Escherichia coli
Natural substrates and products: role in SOS mutagenesis
Post-translational modification: proteolytic modification (inactive UmuD is posttranslationally activated by a RecA-mediated cleavage that yields UmuD', P67D and P67R mutations of RecA result in reduced UmuD cleavage)

McDonald, J.P.; Maury, E.E.; Levine, A.S.; Woodgate, R. Regulation of UmuD cleavage: role of the amino-terminal tail (1998), J. Mol. Biol., 282, 721-730.
Organisms: Escherichia coli, Salmonella enterica subsp. enterica serovar Typhimurium
Post-translational modification: proteolytic modification (RecA-mediated posttranslational processing of UmuD to the shorter, but mutagenically active UmuD') [Escherichia coli]; proteolytic modification (RecA-mediated posttranslational processing of UmuD to the shorter, but mutagenically active UmuD', Salmonella typhimurium UmuD is processed at a significantly faster rate than the Escherichia coli protein, enhanced cleavage can be attributed to the presence of a Pro23 residue) [Salmonella enterica subsp. enterica serovar Typhimurium]
Variants: D20Y (slight increase in activation rate by cleavage) [Escherichia coli]; F15L (no change in activation rate by cleavage) [Escherichia coli]; I4F (slight increase in activation rate by cleavage) [Escherichia coli]; L17F (no change in activation rate by cleavage) [Escherichia coli]; Q23P (mutant phenotype is reminiscent of the wild-type) [Escherichia coli]; Q23P/S60A (UmuD is non-cleavable via an intramolecular cleavage pathway, but it remains cleavable via the intermolecular pathway) [Escherichia coli]; T14P (no change in activation rate by cleavage) [Escherichia coli]
Names used: S24.003 (Merops ID) [Salmonella enterica subsp. enterica serovar Typhimurium]

Woodgate, R.; Ennis, D.G. Levels of chromosomally encoded Umu proteins and requirements for in vivo UmuD cleavage (1991), Mol. Gen. Genet., 229, 10-16.
Organisms: Escherichia coli
Natural substrates and products: role in mutagenesis
Post-translational modification: proteolytic modification (RecA-facilitated cleavage of UmuD yields a carboxy-terminal fragment UmuD' that is active for mutagenesis, no other SOS gene products other than activated RecA are required for UmuD processing, high levels of activated RecA are required for cleavage in vivo)

Koch, W.H.; Ennis, D.G.; Levine, A.S.; Woodgate, R. Escherichia coli umuDC mutants: DNA sequence alterations and UmuD cleavage (1992), Mol. Gen. Genet., 233, 443-448.
Organisms: Escherichia coli
Post-translational modification: proteolytic modification (inactive UmuD is posttranslationally activated by a RecA-mediated cleavage that yields UmuD')
Variants: G65R (defective for RecA-mediated UmuD cleavage); G92N (defective for RecA-mediated UmuD cleavage); P27S (defective for RecA-mediated UmuD cleavage)

Neher, S.B.; Sauer, R.T.; Baker, T.A. Distinct peptide signals in the UmuD and UmuD' subunits of UmuD/D' mediate tethering and substrate processing by the ClpXP protease (2003), Proc. Natl. Acad. Sci. USA, 100, 13219-13224.
Organisms: Escherichia coli
Natural substrates and products: UmuD' protein is a component of DNA polymerase V
Post-translational modification: proteolytic modification (processing of UmuD to the shorter, but mutagenically active UmuD' by ClpXP protease, UmuD' must form a heterodimer with its unabbreviated precursor for efficient degradation, UmuD2 homodimers are degraded with an efficiency similar to the UmuD' subunit of the UmuD/UmuD' heterodimer)
Variants: E11V/I12V/V13K (supports ClpXP degradation of UmuD'); R37A (when mutation is present in the UmuD' subunit of a UmuD/D' heterodimer it causes this subunit to be degraded substantially more slowly than its wild-type counterpart, when the mutation is present in the UmuD subunit of the heterodimer degradation of the UmuD' subunit occurs as efficiently as with the wild-type enzyme)

Shinagawa, H.; Iwasaki, H.; Kato, T.; Nakata, A. RecA protein-dependent cleavage of UmuD protein and SOS mutagenesis (1988), Proc. Natl. Acad. Sci. USA, 85, 1806-1810.
Organisms: Escherichia coli
Natural substrates and products: role in mutagenesis
Post-translational modification: proteolytic modification (processing of UmuD to the shorter, but mutagenically active UmuD' by activated RecA)
Molecular weight: 14000 Da (UmuD', SDS-PAGE); 17000 Da (UmuD, SDS-PAGE)
Cloning: fusion protein with beta-galactosidase

Battista, J.R.; Ohta, T.; Nohmi, T.; Sun, W.; Walker, G.C. Dominant negative umuD mutations decreasing RecA-mediated cleavage suggest roles for intact UmuD in modulation of SOS mutagenesis (1990), Proc. Natl. Acad. Sci. USA, 87, 7190-7194.
Organisms: Escherichia coli
Post-translational modification: proteolytic modification UmuD is posttranslationally activated by a RecA-mediated cleavage that yields UmuD'
Variants: A30T substantial extent of proteolytic cleavage; C24Y poor extent of proteolytic cleavage; G129D poor extent of proteolytic cleavage; G25D medium extent of proteolytic cleavage; G25S poor extent of proteolytic cleavage; G65R medium extent of proteolytic cleavage; G92D substantial extent of proteolytic cleavage; L107F substantial extent of proteolytic cleavage; P27S substantial extent of proteolytic cleavage; T95M substantial extent of proteolytic cleavage
Subunits: dimer although UmuD and UmuD' form homodimers, they preferentially form heterodimers, crosslinking experiments, SDS-PAGE

Sutton, M.D.; Opperman, T.; Walker, G.C. The Escherichia coli SOS mutagenesis proteins UmuD and UmuD' interact physically with the replicative DNA polymerase (1999), Proc. Natl. Acad. Sci. USA, 96, 12373-12378.
Organisms: Escherichia coli
Natural substrates and products: UmuD and UmuD' interact differently with polymerase III: whereas uncleaved UmuD interacts more strongly with beta than it does with alpha, UmuD' interacts more strongly with alpha than with beta
Post-translational modification: proteolytic modification (RecA-facilitated cleavage of UmuD to UmuD' can be inhibited by overexpression of polymerase III subunits that interact with UmuD)

Peat, T.S.; Frank, E.G.; McDonald, J.P.; Levine, A.S.; Woodgate, R.; Hendrickson, W.A. The UmuD' protein filament and its potential role in damage induced mutagenesis (1996), Structure, 4, 1401-1412.
Organisms: Escherichia coli
Natural substrates and products: interacts with RecA-DNA filament and participates in mutagenesis
Subunits: dimer (crystallization experiments); in addition to forming molecular dimers, the N-and C-terminal tails of UmuD' extend from a globular beta structure to associate and produce crystallized filaments. Higher oligomers are found in solution with UmuD' but not with UmuD nor with a mutant of UmuD' lacking the extended N terminus
Crystal structure: hanging drop vapor diffusion method
Cloning: wild-type and mutant lacking the N-terminal extension

Duzen Jill , D.J.; Walker Graham , W.G.; Sutton Mark , S.M. Identification of specific amino acid residues in the E. coli beta processivity clamp involved in interactions with DNA polymerase III, UmuD and UmuD (2004), DNA Repair, 3, 301-312.
Organisms: Escherichia coli
Activators (+): DNA polymerase III (UmuD interacts with the beta subunit of DNA polymerase III)
Names used: UmuD

Bridges, B.A. Error-prone repair and translesion synthesis III: The activation of UmuD (or less is more) (2005), DNA Repair, 4, 1047-1059.
Organisms: Escherichia coli
Activators (+): RecA UmuD is cleaved by RecA
Names used: UmuD

Paetzel, M.; Woodgate, R. UmuD and UmuD proteins (2004), Handbook of Proteolytic Enzymes (Barrett, A. J. , Rawlings, N. D. , Woessner, J. F. , eds. )Academic Press, 2, 1976-1981.
Organisms: Escherichia coli, Pseudomonas syringae, Salmonella enterica subsp. enterica serovar Typhimurium
Metals and ions: Mg2+ (required for RecA-mediated cleavage) [Escherichia coli]
Activators (+): RecA (MucA undergoes RecA-mediated cleavage and autocatalysis at alkaline pH) [Escherichia coli]
Names used: ImpA [Escherichia coli]; MucA [Escherichia coli]; RulA [Pseudomonas syringae]; SamA [Salmonella enterica subsp. enterica serovar Typhimurium]

Paetzel, M.; Woodgate, R. UmuD and UmuD proteins (2004), Handbook of Proteolytic Enzymes (Barrett, A. J. , Rawlings, N. D. , Woessner; J. F. , eds. )Academic Press, 2, 1976-1981.
Organisms: Escherichia coli
Metals and ions: Mg2+ (required for RecA-mediated cleavage)
Activators (+): RecA (UmuD undergoes RecA-mediated cleavage and autocatalysis at alkaline pH, the larger product UmuD' is active and required for damge-induced mutagenesis)
Subunits: dimer (2 * 15063)
Molecular weight: 15060 Da; 15063 Da (2 * 15063)
pI: 4.5
Names used: UmuD

Beuning Penny , B.P.; Simon Sharotka , S.S.; Zemla Ada, Z.A.; Barsky Danie, B.D.; Walker Graham , W.G. A non-cleavable UmuD variant that acts as a UmuD mimic (2006), J. Biol. Chem., 281, 9633-9640.
Organisms: Escherichia coli
Protein: umuD (P0AG11)
Substrates and products: UmuD + H2O -> ? (UmuD undergoes cleavage upon interaction with a RecA/ssDNA complex)
Source tissue: cell culture
Variants: F15A (slight decrease of induced mutagenesis compared to wild-type); F18A (decrease of induced mutagenesis to 20% of wild-type level, no cleavage of UmuD); T14A (slight decrease of induced mutagenesis compared to wild-type); T14A/F15A/F18A (decrease of induced mutagenesis to 20% of wild-type level, no cleavage of UmuD)
Cloning: expression in Escherichia coli
Purification: His-tag fusion protein, Ni-affinity chromatography
Names used: UmuD

Hare, J.M.; Perkins, S.N.; Gregg-Jolly, L.A. A constitutively expressed, truncated umuDC operon regulates the recA-dependent DNA damage induction of a gene in Acinetobacter baylyi strain ADP1 (2006), Appl. Environ. Microbiol., 72, 4036-4043.
Organisms: Acinetobacter baylyi
Molecular weight: 23000 Da (SDS-PAGE)
Names used: UmuDAb

Godoy, V.G.; Jarosz, D.F.; Simon, S.M.; Abyzov, A.; Ilyin, V.; Walker, G.C. UmuD and RecA directly modulate the mutagenic potential of the Y family DNA polymerase DinB (2007), Mol. Cell, 28, 1058-1070.
Organisms: Escherichia coli, Escherichia coli FC40
Protein: umuD (P0AG11) [Escherichia coli, Escherichia coli FC40]
Variants: D91A (the mutant is soluble and purifies as the wild type UmuD) [Escherichia coli]; S60A (noncleavable UmuD variant) [Escherichia coli]
Purification: Ni2+-NTA affinity resin column chromatography [Escherichia coli]
Names used: UmuD [Escherichia coli]; UmuD2 [Escherichia coli]

Simon, S.M.; Sousa, F.J.; Mohana-Borges, R.; Walker, G.C. Regulation of Escherichia coli SOS mutagenesis by dimeric intrinsically disordered umuD gene products (2008), Proc. Natl. Acad. Sci. USA, 105, 1152-1157.
Organisms: Escherichia coli
Substrates and products: UmuD2 + H2O -> UmuD2' + ? (autocleavage removes the N-terminal 24 amino acids of each UmuD2 to the remaining fragment UmuD2')
Subunits: homodimer (2 * 15500, predicted from amino acid sequence)
Molecular weight: 15500 Da (2 * 15500, predicted from amino acid sequence); 31000 Da (predicted from amino acid sequence)
Purification: Superdex 75 gel filtration
Names used: UmuD2

Jiang, Q.; Karata, K.; Woodgate, R.; Cox, M.M.; Goodman, M.F. The active form of DNA polymerase V is UmuD(2)C-RecA-ATP (2009), Nature, 460, 359-363.
Organisms: Escherichia coli
Function: physiological function (the active form of DNA polymerase V is UmuD'2C-RecA-ATP. RecA* transfers a single RecA-ATP stoichiometrically from its DNA 3'-end to free pol V (UmuD'2C) to form an active mutasome with the composition UmuD'2C-RecA-ATP)
Names used: UmuD

Foti, J.J.; Delucia, A.M.; Joyce, C.M.; Walker, G.C. UmuD2 inhibits a non-covalent step during DinB-mediated template slippage on homopolymeric nucleotide runs (2010), J. Biol. Chem., 285, 23086-23095.
Organisms: Escherichia coli
Function: physiological function (UmuD2, when bound to DinB, displaces the equilibrium in favor of the non-slipped conformation, thereby preventing frameshifting and potentially enhancing DinB activity on non-slipped substrates. DinB template slippage is inhibited by UmuD2)
Names used: UmuD2

Fang, J.; Rand, K.D.; Silva, M.C.; Wales, T.E.; Engen, J.R.; Beuning, P.J. Conformational dynamics of the Escherichia coli DNA polymerase manager proteins UmuD and UmuD (2010), J. Mol. Biol., 398, 40-53.
Organisms: Escherichia coli
Function: physiological function (UmuD is implicated in a primitive DNA damage checkpoint and prevents DNA polymerase IV-dependent -1 frameshift mutagenesis, while the cleaved form UmuD' facilitates UmuC-dependent mutagenesis via formation of DNA polymerase V (UmuD'2C). Thus, the cleavage of UmuD is a crucial switch that regulates replication and mutagenesis via numerous protein-protein interactions.)
Variants: D3A (the UmuD variant is non-cleavable but is a partial biological mimic of the cleaved form UmuD)
Subunits: homodimer (UmuD2)
Thermal stability: 60 °C (UmuD2 and UmuD'2 each have a melting temperature of 60°C)
Names used: UmuD; UmuD' (UmuD is initially produced as a 139-amino-acid protein, which subsequently cleaves off its N-terminal 24 amino acids in a reaction dependent on RecA/single-stranded DNA, giving UmuD'); UmuD2

Ollivierre, J.N.; Sikora, J.L.; Beuning, P.J. The dimeric SOS mutagenesis protein UmuD is active as a monomer (2011), J. Biol. Chem., 286, 3607-3617.
Organisms: Escherichia coli
Protein: umuD (P0AG11)
Function: physiological function (UmuD regulates the cellular response to DNA damage)
Expression: up-regulated (UmuD2 is up-regulated as part of the SOS response)
Variants: N41D (the mutant generates stable, active UmuD and UmuD monomers that functionally mimic the dimeric wild type proteins. The mutant is proficient for cleavage and interacts physically with DNA polymerase IV (DinB) and the beta-clamp, facilitates UV-induced mutagenesis and promotes overall cell viability); P48G (expression of UmuD2 P48G is substantially lower than that of wild type UmuD2); V135S/K136A/R139A (expression of UmuD2 V135S/K136A/R139A is substantially lower than that of wild type UmuD2)
Subunits: heterodimer (UmuD and UmuD rapidly form heterodimers in vitro)
Cloning: expressed in Escherichia coli BL21(DE3) cells
Names used: UmuD

Ollivierre, J.N.; Fang, J.; Beuning, P.J. The roles of UmuD in regulating mutagenesis (2010), J. Nucleic Acids, 2010, pii: 947680.
Organisms: Escherichia coli
Natural substrates and products: UmuD2 undergoes autodigestion at elevated pH
Function: physiological function (UmuD is a dynamic protein that regulates mutagenesis. The UmuD gene products, regulated by the SOS response, exist in two principal forms: UmuD2, which prevents mutagenesis, and UmuD2, which facilitates UV-induced mutagenesis. UmuD slows the resumption of DNA replication after UV irradiation. UmuD interacts with DinB and inhibits its mutagenic -1 frameshift activity. UmuD2 interacts with the RecA/ssDNA filament, which stimulates the ability of UmuD to cleave itself)
Expression: up-regulated (cellular level of UmuD increases approximately 10fold upon SOS induction)
Subunits: homodimer
Names used: UmuD2

Ollivierre, J.N.; Budil, D.E.; Beuning, P.J. Electron spin labeling reveals the highly dynamic N-terminal arms of the SOS mutagenesis protein UmuD (2011), Mol. Biosyst., 7, 3183-3186.
Organisms: Escherichia coli
Natural substrates and products: the damage-induced RecA:ssDNA nucleoprotein filament facilitates autocleavage of the N-terminal 24-amino acids of UmuD2 to yield UmuD'2, the form that enables mutagenesis
Function: physiological function (UmuD2 is the initial umuD gene product that appears after induction of the SOS response. It is involved in regulating mutagenesis as part of the tightly controlled SOS response)
Variants: A31C (UmuD mutant); S60A (active-site UmuD mutant); T14A/L17A/F18A (the mutant is a non-cleavable variant of UmuD)
Subunits: homodimer (UmuD2)
Names used: UmuD; UmuD'; UmuD2

Aranda, J.; Lopez, M.; Leiva, E.; Magan, A.; Adler, B.; Bou, G.; Barbe, J. Role of Acinetobacter baumannii UmuD homologs in antibiotic resistance acquired through DNA damage-induced mutagenesis (2014), Antimicrob. Agents Chemother., 58, 1771-1773.
Organisms: Acinetobacter baumannii, Acinetobacter baumannii ATCC 17978
Protein: gene umuDC [Acinetobacter baumannii, Acinetobacter baumannii ATCC 17978]
Expression: up-regulated (the mutant two complete umuDC operons (A1S_0636-A1S_0637 and A1S_1174-A1S_1173) and one unlinked umuD homolog (A1S_1389) determined in strain ATCC 17978 are induced by DNA damage and Rif) [Acinetobacter baumannii]
Variants: generation of isogenic mutant UmuDC homologues A1S_0636-A1S_0637, A1S_1174-A1S_1173, and A1S_1389, the mutants are less able to acquire resistance to rifampin and streptomycin through the activities of their error-prone DNA polymerase, but neither the growth rate nor the UV-related survival of any of the three mutants is significantly different from that of the wild-type parental strain [Acinetobacter baumannii]
Names used: UmuDC [Acinetobacter baumannii]

Ollivierre, J.N.; Sikora, J.L.; Beuning, P.J. Dimer exchange and cleavage specificity of the DNA damage response protein UmuD (2013), Biochim. Biophys. Acta, 1834, 611-620.
Organisms: Escherichia coli, Escherichia coli AB1157
Protein: gene umuD [Escherichia coli, Escherichia coli AB1157]
Natural substrates and products: UmuD2 + H2O -> UmuD2' + ? (slow auto-cleavage of UmuD2 to UmuD'2) [Escherichia coli, Escherichia coli AB1157]
Substrates and products: UmuD2 + H2O -> UmuD2' + ? (slow auto-cleavage of UmuD2 to UmuD'2. The wild-type UmuD homodimer cleaves in both cis and trans conformations) [Escherichia coli, Escherichia coli AB1157]
Function: malfunction (for cleavage to occur, UmuD S60A and UmuD G25D mutant dimers must first exchange in the presence of RecA:ssDNA, and any cleavage detected results from cleavage in trans. Cleavage is less efficient in this context, indicating that the decreased rate of cleavage in the trans dimers results from the time required for dimer exchange to first take place before cleavage can occur) [Escherichia coli]; UmuD proteins are shown to adopt multiple conformations in solution, homology models of UmuD and the structure of UmuD', overview. The heterodimer is the predominant UmuD protein conformer [Escherichia coli]; physiological function (The umuD gene products perform distinct functions in preventing and facilitating mutagenesis. The full-length dimeric UmuD2 is the initial product that is expressed shortly after the induction of the SOS response and inhibits bacterial mutagenesis, allowing for error-free repair to occur. The slow auto-cleavage of UmuD2 to UmuD'2 promotes mutagenesis to ensure cell survival. The intracellular levels of UmuD2 and UmuD?2 are further regulated by degradation in vivo, returning the cell to a nonmutagenic state. Dynamic regulatory roles of the umuD gene, overview. UmuD lifecycle involves dimer exchange and cleavage in the regulation of the DNA damage respons) [Escherichia coli]
Expression: up-regulated (the enzyme is expressed shortly after the induction of the SOS response) [Escherichia coli]
Post-translational modification: proteolytic modification (slow auto-cleavage of UmuD2 to UmuD'2, the heterodimer efficiently cleaves to form UmuD'2) [Escherichia coli]
Variants: C24A (site-directed mutagenesis, that removes the cleavage site Cys residue of UmuD, the mutation does not substantially affect UmuD function, cleavage site variant) [Escherichia coli]; C25D (site-directed mutagenesis, that removes the cleavage site Cys residue of UmuD, the mutation does not substantially affect UmuD function, cleavage site variant. For cleavage to occur, UmuD UmuD G25D dimer must first exchange in the presence of RecA:ssDNA, and any cleavage detected results from cleavage in trans. Cleavage is less efficient in this context, indicating that the decreased rate of cleavage in the trans dimers results from the time required for dimer exchange to first take place before cleavage can occur) [Escherichia coli]; G92C (site-directed mutagenesis of of UmuD') [Escherichia coli]; N41D (site-directed mutagenesis, the monomeric UmuD N41D variant can only cleave in the cis conformation) [Escherichia coli]; S60A (site-directed mutagenesis, a non-cleavable mutant of UmuD and UmuD', inactive active site mutant. For cleavage to occur, UmuD S60A dimer must first exchange in the presence of RecA:ssDNA, and any cleavage detected results from cleavage in trans. Cleavage is less efficient in this context, indicating that the decreased rate of cleavage in the trans dimers results from the time required for dimer exchange to first take place before cleavage can occur) [Escherichia coli]
Subunits: dimer (UmuD dimers exchange readily, and the subunits of UmuD2 and UmuD'2 exchange to form the UmuDD' heterodimer. The heterodimer is the preferred but not exclusive protein form, and both the heterodimer and homodimers exhibit slow exchange kinetics, which is further inhibited in the presence of interacting partner DinB) [Escherichia coli]; UmuD proteins are shown to adopt multiple conformations in solution. UmuD contains only one cysteine (residue 24) per monomer at the cleavage site, which is between residues C24 and G25, cleavage of UmuD to form UmuD? removes the N-terminal 24 amino acids, which includes residue C24 [Escherichia coli]
pH optimum: 7.5 (assay at) [Escherichia coli]
Temperature optimum: 37 °C (assay at) [Escherichia coli]
Names used: DNA damage response protein [Escherichia coli]; UmuD [Escherichia coli]; UmuD2 [Escherichia coli]

Hare, J.M.; Adhikari, S.; Lambert, K.V.; Hare, A.E.; Grice, A.N. The Acinetobacter regulatory UmuDAb protein cleaves in response to DNA damage with chimeric LexA/UmuD characteristics (2012), FEMS Microbiol. Lett., 334, 57-65.
Organisms: Acinetobacter baylyi, Escherichia coli
Protein: gene umuDAb, encoded in the umuDC operon [Acinetobacter baylyi]; gene umuD, encoded in the umuDC operon [Escherichia coli]
Natural substrates and products: UmuDAb + H2O -> UmuDAb' + ? (slow auto-cleavage of UmuDAb to UmuDAb'. UmuDAb undergoes a post-translational, LexA-like cleavage event after DNA damage, possibly to achieve its regulatory action) [Acinetobacter baylyi]
Substrates and products: UmuD + H2O -> UmuD' + ? (auto-cleavage of UmuD to UmuD') [Escherichia coli]; UmuDAb + H2O -> UmuDAb' + ? (slow auto-cleavage of UmuDAb to UmuDAb', cleavage site is Ala83-Gly84) [Acinetobacter baylyi]
Activators (+): RecA (required for activity, RecA facilitates the intermolecular selfcleavage of UmuD2 homodimer) [Escherichia coli]; RecA (UmuDAb requires RecA for cleavage) [Acinetobacter baylyi]
Function: malfunction (effects of recA and umuD mutations on UmuDAb cleavage in DNA damage response of Escherichia coli) [Escherichia coli, Acinetobacter baylyi]; Acinetobacter UmuDAb possesses both the conserved serine-lysine catalytic dyad required by UmuD, LexA, and some bacteriophage repressors for self-cleavage as well as the (Ala/Cys)-Gly cleavage site [Acinetobacter baylyi]; intermolecular mechanism of UmuD self-cleavage of enzyme dimers, overview [Escherichia coli]; physiological function (in the DNA damage response, UmuD forms part of the error-prone (UmuD'2)C polymerase V, and is activated for this function by self-cleavage after DNA damage. The umuD homologue umuDAb regulates transcription of DNA-damage induced genes. DNA damage from mitomycin C or UV exposure causes UmuDAb cleavage in both Escherichia coli wild-type and DELTAumuD cells on a timescale resembling UmuD, but does not require UmuD. UmuD and UmuDAb require RecA for cleavage) [Acinetobacter baylyi]; physiological function (when bound to UmuC, the enzyme functions as a checkpoint in delaying cell division, allowing time for error-free repair mechanisms to act, error-prone polymerase accessory UmuD. UmuD is not required for UmuDAb expression from its native promoter, nor its disappearance after DNA damage through intermolecular interactions with Escherichia coli UmuD) [Escherichia coli]
Variants: A83X (the site-directed mutation of UmuDAb at Ala83 abolishes cleavage activity) [Acinetobacter baylyi]; K156X (the site-directed mutation of UmuDAb at Lys156 abolishes cleavage activity) [Acinetobacter baylyi]; generation of DELTAumuD mutant cells [Escherichia coli, Acinetobacter baylyi]; S119X (the site-directed mutation of UmuDAb at Ser119 abolishes cleavage activity) [Acinetobacter baylyi]
Subunits: x * 24000, recombinant enzyme variant UmuDAb, SDS-PAGE [Acinetobacter baylyi]; homodimer (2 * 15000, recombinant enzyme UmuD, SDS-PAGE) [Escherichia coli]
Molecular weight: 15000 Da (2 * 15000, recombinant enzyme UmuD, SDS-PAGE) [Escherichia coli]; 24000 Da (x * 24000, recombinant enzyme variant UmuDAb, SDS-PAGE) [Acinetobacter baylyi]
Cloning: gene umuD [Escherichia coli]; gene umuDAb, the umuD homologue umuDAb is present throughout the Acinetobacter genus and encodes an extra N-terminal region, transformation of Escherichia coli wild-type strain AB1157 and mutant cells with plasmids bearing various umuDAb alleles. UmuD is not required for UmuDAb expression from its native promoter, nor its disappearance after DNA damage through intermolecular interactions with Escherichia coli UmuD [Acinetobacter baylyi]
Names used: error-prone polymerase accessory [Escherichia coli]; UmuD [Escherichia coli]; UmuDAb [Acinetobacter baylyi]